A KEGG ortholog group

[Pathways]
- Motor proteins (map04814)
- Amyotrophic lateral sclerosis (map05014)
- Huntington disease (map05016)
- Pathways of neurodegeneration - multiple diseases (map05022)

[Diseases]
- Spermatogenic failure (H01282)

[Functional classification]
- KEGG Orthology (KO) > Brite Hierarchies > Protein families: signaling and cellular processes > Cilium and associated proteins
- KEGG Orthology (KO) > Brite Hierarchies > Protein families: signaling and cellular processes > Cytoskeleton proteins
- Cilium and associated proteins > Motile cilia and associated proteins > Dynein arm
- Cytoskeleton proteins > Eukaryotic cytoskeleton proteins > Microtubules > Tubulin-binding proteins > Dyneins

Name of this ortholog: dynein axonemal light intermediate chain 1
KEGG ortholog K10410
Symbol: DNALI

[Genes in model organisms]
- Homo sapiens (human): DNALI1
- Mus musculus (house mouse): Dnali1
- Drosophila melanogaster (fruit fly): Dnali1
- Caenorhabditis elegans (nematode): dyla-1
- Rattus norvegicus (rat): Dnali1
- Danio rerio (zebrafish): dnali1

[References]
- Kastury K et al. Complementary deoxyribonucleic acid cloning and characterization of a putative human axonemal dynein light chain gene. J Clin Endocrinol Metab 82:3047-53 (1997) PMID:9284741
